ankaflavin
Mus musculus, Comparative Toxicogenomics Database, MeSH C499916

Ankaflavin results in increased expression of mRNA:
- Nr1h4, Ppara, Ppargc1a (PMID 24275089)

Interactions in context:
- ankaflavin affects the reaction [PPARA protein affects the oxidation of Fatty Acids] (PMID 24275089)
- ankaflavin binds to and results in increased activity of PPARA protein (PMID 24275089)

Effects on cell and tissue processes:
- ankaflavin affects negative regulation of cytokine production involved in inflammatory response, in Liver (PMID 24275089)
- ankaflavin affects negative regulation of fatty acid transport, in Hepatocytes, Cell Line (PMID 24275089)
- ankaflavin affects negative regulation of lipid biosynthetic process, in Hepatocytes, Cell Line (PMID 24275089)
- ankaflavin affects positive regulation of cAMP-dependent protein kinase activity, in Liver (PMID 24275089)
- ankaflavin affects positive regulation of fatty acid beta-oxidation, in Hepatocytes, Cell Line (PMID 24275089)
- ankaflavin affects positive regulation of fatty acid beta-oxidation, in Liver (PMID 24275089)
